OptFlux repository model iCyn731: Sulfur metabolism
Organism: an organism that the file does not name
3 reactions and 5 genes.
The model file names no subsystems; reactions are grouped by the subsystem or pathway that their identifiers have in BiGG, VMH, KEGG or MetaCyc, so a group may be only a fragment of its pathway.

- H2O + 3-phosphoadenylylsulfate → H+ + Phosphate + APS in the cytosol. 3'-Phospho-5'-adenylyl sulfate 3'(2')-phosphohydrolase (EC 3.1.3.7), encoded by Cyan7425_1058.
- 3-phosphoadenylylsulfate + trdrd → 2 H+ + Sulfite + Adenosine 3-5-bisphosphate + trdox in the cytosol. adenosine 3',5'-bisphosphate,sulfite:oxidized-thioredoxin oxidoreductase (EC 1.8.4.8), encoded by Cyan7425_2865.
- H2S2O3 + HCN ⇌ Sulfite + Thiocyanate in the cytosol. thiosulfate:cyanide sulfurtranserase (EC 2.8.1.1), encoded by (Cyan7425_1048 or Cyan7425_4850) and (Cyan7425_2873).